Pathway figure: Canonical Wnt/Beta-catenin pathway
Paper: Elevated levels of β-catenin and fibronectin in three-dimensional collagen cultures of Dupuytren's disease cells are regulated by tension in vitro. Jeffrey C Howard, et al. BMC Musculoskelet Disord. 2003;4:16-16. PMC183833, F2
Possible Homo sapiens genes, matched automatically to the figure's text: LRP5, FRAT1, CTNNB1, APC, CCND1, TBP

Caption: Canonical Wnt/β-catenin pathway. β-catenin is a component of cell-cell adhesion structures (adherens junctions) [-] and a key signaling factor in the Wnt pathway []. As shown here canonical Wnt signalling (Wnt/β-catenin) is defined by its inhibition of glycogen synthase kinase-3β (GSK-3β) catalyzed phosphorylation of β-catenin. Several factors, including Cer (cerebrus), WIF-1 (wnt-interacting protein), and sFRPs (secreted frizzled related proteins) and dickkopf-1 (Dkk) are known to antagonize Wnt signalling [-]. However, upon Wnt stimulation several Fz-LRP downstream signalling components, including the phosphoprotein dishevelled (Dvl) [-], GBP/Frat1 (GSK-3β Binding Protein) [] and casein kinase I (CKIε) [,], somehow co-operate to inhibit GSK-3β. This ultimately this leads to an increase in the cytosolic 'free' levels of β-catenin (uncomplexed to cadherin), and its accumulation within the nucleus where it binds to members of the Tcf/Lef (T-cell factor-lymphoid enhancer factor) transcription factor family to activate gene transcription in a cell-context dependent manner [-]. In the absence of Wnt signalling, Axin/conductin [,] in co-operation with the product of the tumour suppressor gene adenomatous polyposis coli (APC) [,] facilitate GSK-3β mediated phosphorylation of β-catenin on N-terminal serine and threonine residues []. This hyper-phosphorylated form of β-catenin then binds to the F-box protein β TrCP, which targets β-catenin for degradation via the ubiquitin-proteosome pathway [-].
